Reaction: H+ + NADPH + O2 + 1-Nitronaphthalene <-> H2O + NADP+ + 1-Nitronaphthalene-7,8-oxide (SABIO-RK)